Possible Homo sapiens genes, matched automatically to the figure's text: PLAU, ACHE, CHRNA2, ABCG2, E2F1, RELA, EGFR, ABAT, DRD4, CCNB1, CXCL11, CINN, HAS2, APP, PRKCA, MMP3, CHRM2, MMP10, KCNH2, GSTM1, BAD, VEGFA, PPARD, PPARA, SPP1, HK2, PLB1, TNF, SREBF1, SERPINE1, DUOX2, BAX, RUNX2, CYP1A1, CYP3A4, COL1A1, FOS, COL3A1, CCND1, BCL2L1, IGFBP3, PTGES, HSPB1, IKBKB, UGT1A1, CDK4, LDLR, ACACA, CAT, CCNA2, AHR, MMP9, FASN, PPARG, F7, CXCL2, MMP2, PTGS2, POR, PSD, ELK1, ADRB1, GSR, BACE2, PYGM, NOS3, MDM2, MPO, PPP3CA, HTR3A, CXCL10, AKR1C3, JUN, CCL2, F3, CDK2, IL18, CTSD, XIAP, CHUK, RORA, CASP7, AR, CHRM1, ODC1, SLPI, SELE, NR3C2, IGF2, STAT3, HMGCR, BCL2, MAP2, MTTP, CHEK2, GSTP1, NCF1, MYC, HSF1, CYP1A2, CASP9, RB1

Caption: Network diagram containing pathway enrichment analysis. The different colored rectangles from top to bottom represent herbal medicine, herbs, active ingredients, targets, disease, and pathways.
Paper: Exploring the Mechanism of Action of Herbal Medicine (Gan-Mai-Da-Zao Decoction) for Poststroke Depression Based on Network Pharmacology and Molecular Docking. Zhicong Ding, et al. Evid Based Complement Alternat Med. 2021;2021:2126967. PMC8405290, F5
Pathway figure: Exploring the Mechanism of Action of Herbal Medicine (Gan-Mai-Da-Zao Decoction) for Poststroke Depression Based on Network Pharmacology and Molecular Docking
